MNXR134067: uridine/cytidine kinase

Reaction: 5-Azacytidine 5'-monophosphate + ADP = 5-azacytidine + ATP
Not balanced or not checked.
EC numbers: 2.7.1.48 (uridine/cytidine kinase)

The same reaction in each source database:
- SABIO-RK 9862: ATP + 5-Azacytidine = ADP + 5-Azacytidine 5'-monophosphate
